A compound

Properties
  Formula: C3H5O2R

Reactions
  2-Aryl-2-methylmalonate <=> this compound + CO2 (R05173, EC 4.1.1.76)

The compound described above: 2-Arylpropionate
KEGG compound C06389

Comment
  Generic compound in reaction hierarchy

Cross-references
  PubChem: 8625
